EPHA3 activation by EFNA1 in EMT (Human)
Organism: Homo sapiens
Type: Gene Ontology causal activity model

Activities:
1. receptor ligand activity, enabled by EFNA1 [direct assay: PMID 12794130]
   input: EPHA3 [PMID 12794130]
   occurs in: plasma membrane [PMID 12794130]
   part of: ephrin receptor signaling pathway (part of negative regulation of epithelial to mesenchymal transition) [PMID 12794130]
   directly positively regulates (+) step 2 (EPHA3 ephrin receptor activity) [direct assay: PMID 12794130]
2. ephrin receptor activity, enabled by EPHA3 [direct assay: PMID 11519828]
   occurs in: plasma membrane [PMID 11870224]
   part of: ephrin receptor signaling pathway (part of negative regulation of epithelial to mesenchymal transition) [PMID 11519828]

Gene products: EFNA1, EPHA3